Candidate Homo sapiens genes, from OCR of the figure and alias matching: RHO, CDC42, APC

Caption: (A) Epithelial or astrocyte migrating into a wound area; (B) neuronal cell extending axon and dendrites; (C) Cytoskeletal organization and signaling proteins at the leading edge: The actin (G- & F-actin) cytoskeleton (red) provides a membrane protrusive force by actin polymerization at the leading edge. The microtubule (MT) cytoskeleton (green) delivers membrane components via the secretory pathway and provides a protrusive force by microtubule polymerization (pioneering) and bundling. The microtubule-organizing center (MTOC, green dots in A and B) orients towards the direction of extension, and microtubules orient along the axis of extension, being laterally guided by cortical actin bundles attached to focal adhesions. Growth factor signals and integrin-matrix adhesion at the leading edge stimulate small GTPases Cdc42, Rac and Rho. Cdc42 and Rac promote actin polymerization by activating the WASP- and WAVE-Arp2/3 actin-nucleation complexes in filopodia and lamellipodia. In epithelial cells, Rho promotes directed migration by inducing actin/myosin contractility in the rear and contraction forces at actin bundle-focal adhesion connections in the front. In neuronal cells, an actin arc separates the central microtubule rich area of the growth cone from peripheral actin rich lamellipodia and filopodia and Rho activity promotes growth cone repulsion. Small GTPases also activate the leading edge-enriched MAP APC. The mechanism of this activation is poorly understood but activated APC promotes directed cell extension probably by interacting with the microtubule plus-end binding protein EB1 and regulating microtubule dynamics at the leading edge. APC can interact with actin either directly via its actin binding domain or indirectly via binding to the CDC42/Rac effector and actin binding protein IQGAP.
Paper: Role of Adenomatous Polyposis Coli (APC) and Microtubules in Directional Cell Migration and Neuronal Polarization. Angela I.M. Barth, et al. Semin Cell Dev Biol. ;19(3):245-251. PMC2673958, Fig 1
Pathway figure: Role of Adenomatous Polyposis Coli (APC) and Microtubules in Directional Cell Migration and Neuronal Polarization
